# ythP to ythQ operon

Organism: Bacillus subtilis 168
Source: SubtiWiki

Genes in order:
1. ythP (BSU_30010): ABC transporter (ATP-binding protein)
2. ythQ (BSU_30000): ABC transporter (membrane protein)

Sigma factor: sigW
